# Rock1-Pfn2 complex

Organism: Rattus norvegicus
Source: CORUM
Purification: coimmunoprecipitation
Reference: PMID 15834419

Subunits (2):
- Rock1 (Rho-associated coiled-coil containing protein kinase 1): Rho-associated protein kinase 1 
- Pfn2 (profilin 2): Profilin-2

Functions: protein complex assembly
